Organism: Burkholderia phymatum STM815
Source: RegPrecise 3
Regulator type: RNA regulatory element
Size: 3 genes in 1 operons
Method: comparative genomics reconstruction; positions are relative to the first gene's start codon

Regulated operons:
- ahcY-PF04020-metF. Element: GTCTTCGAGGAGCGT... at -146 (score 41.6). Genes: ahcY (Bphy_2918): Adenosylhomocysteinase (EC 3.3.1.1); PF04020 (Bphy_2917): Predicted membrane protein; metF (Bphy_2916): 5,10-methylenetetrahydrofolate reductase (EC 1.5.1.20).

Regulon: SAH_riboswitch regulon
Biological process: Methionine metabolism
Effector: S-adenosylhomocysteine
Regulator family: RF01057
Regulog: SAH_riboswitch - Burkholderia
